Organism: Homo sapiens
Category: Drug Action

## Compounds and other labels in the diagram
Tazobactam

Pathway: Tazobactam Drug Metabolism Action Pathway (PW145473)